a (2R)-2-hydroxy-3-methylbutanoyl-[3-methyl-2-oxobutanoyl-carrier protein] (cpd48937) in ModelSEED biochemistry

formula C19H34N3O10PR2S, charge 0; SMILES *[NH2+][C@@H](COP(=O)([O-])OCC(C)(C)[C@@H](O)C(=O)NCCC(=O)NCCSC(=O)[C@H](O)C(C)C)C(*)=O

MetaCyc Reduced-charged-3-methyl-2-oxobutanoyl-Carrier-Proteins

Formed in:
- ATP + NADPH + H+ + 3-Methyl-2-oxobutanoate + a holo-[3-methyl-2-oxobutanoyl-carrier protein] <=> NADP + PPi + AMP + a (2R)-2-hydroxy-3-methylbutanoyl-[3-methyl-2-oxobutanoyl-carrier protein] (rxn58317)
Consumed in:
- NADP + a (2R)-2-hydroxy-3-methylbutanoyl-[3-methyl-2-oxobutanoyl-carrier protein] <=> NADPH + H+ + a 3-methyl-2-oxobutanoyl-[3-methyl-2-oxobutanoyl-carrier protein] (rxn57989)
- a D-valyl-[valyl-carrier protein] + an L-valyl-[valyl-carrier protein] + a (2R)-2-hydroxy-3-methylbutanoyl-[3-methyl-2-oxobutanoyl-carrier protein] + an S-lactoyl-[pyruvoyl-carrier protein] <=> 2 H+ + a holo-[3-methyl-2-oxobutanoyl-carrier protein] + a holo-[pyruvoyl-carrier protein] + a holo-[valyl-carrier protein] + D-Hiv-D-Val-L-Lac-L-Val-[valyl-carrier protein] (rxn58841)